AMP biosynthesis via de novo pathway in Buchnera aphidicola subsp. Baizongia pistaciae (strain Bp)

Class: Purine metabolism

Sub-pathway: AMP from IMP
Step 1 of 2: Adenylosuccinate synthetase, gene purA (bbp_511), UniProt P59428, EC 6.3.4.4
  IMP + L-aspartate + GTP = N(6)-(1,2-dicarboxyethyl)-AMP + GDP + phosphate + 2 H(+) [RHEA:15753]
  Cofactors: Mg(2+)
  Location: Cytoplasm
  Function: Plays an important role in the de novo pathway of purine nucleotide biosynthesis. Catalyzes the first committed step in the biosynthesis of AMP from IMP.
  Evidence for the pathway: by sequence model
Step 2 of 2: Adenylosuccinate lyase, gene purB (bbp_244), UniProt Q89AM3, EC 4.3.2.2
  N(6)-(1,2-dicarboxyethyl)-AMP => fumarate + AMP [RHEA:16853]
  (2S)-2-[5-amino-1-(5-phospho-beta-D-ribosyl)imidazole-4-carboxamido]succinate => 5-amino-1-(5-phospho-beta-D-ribosyl)imidazole-4-carboxamide + fumarate [RHEA:23920]
  Function: Catalyzes two reactions in de novo purine nucleotide biosynthesis. Catalyzes the breakdown of 5-aminoimidazole- (N-succinylocarboxamide) ribotide (SAICAR or 2-[5-amino-1-(5-phospho-beta-D-ribosyl)imidazole-4-carboxamido]succinate) to 5-aminoimidazole-4-carboxamide ribotide (AICAR or 5-amino-1-(5-phospho-beta-D-ribosyl)imidazole-4-carboxamide) and fumarate, and of adenylosuccinate (ADS or N(6)-(1,2-dicarboxyethyl)-AMP) to adenosine monophosphate (AMP) and fumarate.
